A compound

[Properties]
* Formula: C13H12O4
* Exact mass: 232.0736
* Mol weight: 232.232

[Reactions]
* ATP + this compound + CoA <=> AMP + Diphosphate + 2-Hydroxy-7-methoxy-5-methyl-1-naphthoyl-CoA (R10771, EC 6.2.1.43)
* S-Adenosyl-L-methionine + 2,7-Dihydroxy-5-methyl-1-naphthoate <=> S-Adenosyl-L-homocysteine + this compound (R10963, EC 2.1.1.303)

[Pathways]
* Biosynthesis of enediyne antibiotics (map01059)
* Metabolic pathways (map01100)
* Biosynthesis of secondary metabolites (map01110)

[Modules]
* Neocarzinostatin naphthoate moiety biosynthesis, malonyl-CoA => 2-hydroxy-5-methyl-1-naphthoate => 2-hydroxy-7-methoxy-5-methyl-1-naphthoyl-CoA (M00830)

[Classification]
* Lipids > PK  Polyketides > PK13 Aromatic polyketides > PK1302 Naphthalenes and naphthoquinones

Name of this compound: 2-Hydroxy-7-methoxy-5-methyl-1-naphthoate
KEGG compound C20841

[Cross-references]
* PubChem: 254741307
* PDB-CCD: 7NA[PDBj]
